Fig5Bbot.ode (SBML model, repository matthiaskoenig/sbmlutils)

XPP model
This model was converted from XPP ode format to SBML using sbmlutils-0.1.5a6.
# Kuznetsova and Deth, JCN, 2007 # 100-cell model: 80 E cells (Ve1, Ve2, ...Ve8) and 20 I (Vi1, Vi2) cells # all to all reciprocally connected # variables: V-voltage, R-K channel, C-Ca channel, H- Ca dependent K chanel, S,F - synapse
init Ve[1...5]=-0.75 init Ve[6...10]=-0.71 init Ve[11...15]=-0.73 init Ve[16...25]=-0.72 init Ve[26...30]=-0.735 init Ve[31...40]=-0.715 init Ve[41...45]=-0.737 init Ve[46...50]=-0.718 init Ve[51...60]=-0.728 init Ve[61...70]=-0.74 init Ve[71...75]=-0.726 init Ve[76...80]=-0.713 init Vi[1...6]=-0.742 init Vi[7...12]=-0.714 init Vi[13...20]=-0.728 init Re[1...80]=0.26 init Ce[1...80]=0.1 init He[1...80]=0.1 init Ri[1...20]=0.26 init Ci[1...20]=0.1
par Ie=0.6 #continuos input in all E cells, canceled in I cells par GCe=0.1, GCi=0.25 par GHe=4.0
par TRe[1...2]=2.1 par TRe[3...4]=2.12 par TRe[5...6]=2.3 par TRe[7...8]=2.14 par TRe[9...10]=2.2 par TRe[11...12]=2.25 par TRe[13...14]=2.29 par TRe[15...16]=2.15 par TRe[17...18]=2.18 par TRe[19...20]=2.2 par TRe[21...22]=2.24 par TRe[23...24]=2.15 par TRe[25...26]=2.25 par TRe[27...28]=2.11 par TRe[29...30]=2.28 par TRe[31...32]=2.18 par TRe[33...34]=2.22 par TRe[35...36]=2.28 par TRe[37...38]=2.3 par TRe[39...40]=2.23 par TRe[41...42]=2.13 par TRe[43...44]=2.22 par TRe[45...46]=2.14 par TRe[47...48]=2.26 par TRe[49...50]=2.14 par TRe[51...52]=2.24 par TRe[53...54]=2.28 par TRe[55...56]=2.3 par TRe[57...58]=2.27 par TRe[59...60]=2.17 par TRe[61...62]=2.11 par TRe[63...64]=2.14 par TRe[65...66]=2.28 par TRe[67...68]=2.205 par TRe[69...70]=2.26 par TRe[71...72]=2.16 par TRe[73...74]=2.29 par TRe[75...76]=2.12 par TRe[77...78]=2.26 par TRe[79...80]=2.18
# this is time constant for K channel in E cells, it is varied from 6 to 2
par GSee=0.07595 #6/79 par GSei=0.15 #6/40 par GSi=0.15789 #3/19=0.15789 #from I to E and I to I
par TRi[1..20]=1.5 # the same for in I cells, usualy it is not varied
par TSe=2., TSi=8. #par ESe=0, ESi=-0.75 #excit=0 inhib=-0.75 par W=-0.1
AlE=Se1+Se2+Se3+Se4+Se5+Se6+Se7+Se8+Se9+Se10+Se11+Se12+Se13+Se14+Se15+Se16+Se17+Se18+Se19+Se20 \\ +Se21+Se22+Se23+Se24+Se25+Se26+Se27+Se28+Se29+Se30+Se31+Se32+Se33+Se34+Se35+Se36+Se37+Se38+Se39+Se40 \\ +Se41+Se42+Se43+Se44+Se45+Se46+Se47+Se48+Se49+Se50+Se51+Se52+Se53+Se54+Se55+Se56+Se57+Se58+Se59+Se60 \\ +Se61+Se62+Se63+Se64+Se65+Se66+Se67+Se68+Se69+Se70+Se71+Se72+Se73+Se74+Se75+Se76+Se77+Se78+Se79+Se80
AlI=Si1+Si2+Si3+Si4+Si5+Si6+Si7+Si8+Si9+Si10+Si11+Si12+Si13+Si14+Si15+Si16+Si17+Si18+Si19+Si20
Fe[1..80]'=(1./TSe)*(-Fe[j]+heav(Ve[j]-W)) Se[1..80]'=(1./TSe)*(-Se[j]+Fe[j])
Fi[1..20]'=(1./TSi)*(-Fi[j]+heav(Vi[j]-W)) Si[1..20]'=(1./TSi)*(-Si[j]+Fi[j])
Ve[1..80]'=-Minf(Ve[j])*(Ve[j]-0.5)-26.*Re[j]*(Ve[j]+0.95)-GCe*Ce[j]*(Ve[j]-1.2)-GHe*He[j]*(Ve[j]+0.95)-GSi*(Ve[j]+0.75)*AlI-GSee*(Ve[j]+0.0)*(AlE-Se[j])+Ie Re[1..80]'=(1./TRe[j])*(-Re[j]+Rinf(Ve[j])) Ce[1..80]'=(1./14.)*(-Ce[j]+Cinf(Ve[j])) He[1..80]'=(1./45.)*(-He[j]+3.*Ce[j])
Vi[1..20]'=-Minf(Vi[j])*(Vi[j]-0.5)-26.*Ri[j]*(Vi[j]+0.95)-GCi*Ci[j]*(Vi[j]-1.2)-GSi*(Vi[j]+0.75)*(AlI-Si[j])-GSei*(Vi[j]+0.0)*AlE Ri[1..20]'=(1./TRi[j])*(-Ri[j]+Rinf(Vi[j])) Ci[1..20]'=(1./14.)*(-Ci[j]+Cinf(Vi[j]))
Cinf(V)=8.*(V+0.725)^2 Minf(V)=17.8+47.6*V+33.8*V*V Rinf(V)=1.24+3.7*V+3.2*V*V
aux n=(Ve1+Ve2+Ve3+Ve4+Ve5+Ve6+Ve7+Ve8+Ve9+Ve10+Ve11+Ve12+Ve13+Ve14+Ve15+Ve16+Ve17+Ve18+Ve19+Ve20\\ +Ve21+Ve22+Ve23+Ve24+Ve25+Ve26+Ve27+Ve28+Ve29+Ve30+Ve31+Ve32+Ve33+Ve34+Ve35+Ve36+Ve37+Ve38+Ve39+Ve40\\ +Ve41+Ve42+Ve43+Ve44+Ve45+Ve46+Ve47+Ve48+Ve49+Ve50+Ve51+Ve52+Ve53+Ve54+Ve55+Ve56+Ve57+Ve58+Ve59+Ve60\\ +Ve61+Ve62+Ve63+Ve64+Ve65+Ve66+Ve67+Ve68+Ve69+Ve70+Ve71+Ve72+Ve73+Ve74+Ve75+Ve76+Ve77+Ve78+Ve79+Ve80)/80.
#if(Ve1-W>0)then(Q(Ve1-W)=1)else(Q(Ve1-W)=0)
@ METHOD=stiff, TOLERANCE=.00001 @ MAXSTOR=400000, TOTAL=1000, XP=t,YP=n, BELL=0 @ xmin=0.0,xmax=1000,ymin=-1,ymax=0.5 @ DT=0.01, xlo=0.0,ylo=-1.0,xhi=1000,yhi=0.5,bound=30000
done
This file has been produced by sbmlutils.
Copyright © 2017 Matthias Koenig
Redistribution and use of any part of this model, with or without modification, are permitted provided that the following conditions are met:
Redistributions of this SBML file must retain the above copyright notice, this list of conditions and the following disclaimer.
Redistributions in a different form must reproduce the above copyright notice, this list of conditions and the following disclaimer in the documentation and/or other materials provided with the distribution.


Rules and equations
- AlE = Se1 + Se2 + Se3 + Se4 + Se5 + Se6 + Se7 + Se8 + Se9 + Se10 + Se11 + Se12 + Se13 + Se14 + Se15 + Se16 + Se17 + Se18 + Se19 + Se20 + Se21 + Se22 + Se23 + Se24 + Se25 + Se26 + Se27 + Se28 + Se29 + Se30 + Se31 + Se32 + Se33 + Se34 + Se35 + Se36 + Se37 + Se38 + Se39 + Se40 + Se41 + Se42 + Se43 + Se44 + Se45 + Se46 + Se47 + Se48 + Se49 + Se50 + Se51 + Se52 + Se53 + Se54 + Se55 + Se56 + Se57 + Se58 + Se59 + Se60 + Se61 + Se62 + Se63 + Se64 + Se65 + Se66 + Se67 + Se68 + Se69 + Se70 + Se71 + Se72 + Se73 + Se74 + Se75 + Se76 + Se77 + Se78 + Se79 + Se80
- AlI = Si1 + Si2 + Si3 + Si4 + Si5 + Si6 + Si7 + Si8 + Si9 + Si10 + Si11 + Si12 + Si13 + Si14 + Si15 + Si16 + Si17 + Si18 + Si19 + Si20
- (variable not named in the file) = 8 * (V + 0.725)^2
- (variable not named in the file) = 17.8 + 47.6 * V + 33.8 * V * V
- (variable not named in the file) = 1.24 + 3.7 * V + 3.2 * V * V
- n = (Ve1 + Ve2 + Ve3 + Ve4 + Ve5 + Ve6 + Ve7 + Ve8 + Ve9 + Ve10 + Ve11 + Ve12 + Ve13 + Ve14 + Ve15 + Ve16 + Ve17 + Ve18 + Ve19 + Ve20 + Ve21 + Ve22 + Ve23 + Ve24 + Ve25 + Ve26 + Ve27 + Ve28 + Ve29 + Ve30 + Ve31 + Ve32 + Ve33 + Ve34 + Ve35 + Ve36 + Ve37 + Ve38 + Ve39 + Ve40 + Ve41 + Ve42 + Ve43 + Ve44 + Ve45 + Ve46 + Ve47 + Ve48 + Ve49 + Ve50 + Ve51 + Ve52 + Ve53 + Ve54 + Ve55 + Ve56 + Ve57 + Ve58 + Ve59 + Ve60 + Ve61 + Ve62 + Ve63 + Ve64 + Ve65 + Ve66 + Ve67 + Ve68 + Ve69 + Ve70 + Ve71 + Ve72 + Ve73 + Ve74 + Ve75 + Ve76 + Ve77 + Ve78 + Ve79 + Ve80) / 80

Functions
- max(x, y) = {x if x > y; otherwise y}
- min(x, y) = {x if x < y; otherwise y}
- heav(x) = {0 if x < 0; 1 if x > 0}

Parameters
Ie = 0.6; GCe = 0.1; GCi = 0.25; GHe = 4; GSee = 0.07595; GSei = 0.15; GSi = 0.15789; TSe = 2; TSi = 8; W = -0.1